PTPRM protein (gene PTPRM, UniProt A7MBN1, HMDBP10094, locus 18p11.2)

Organism: Homo sapiens
Type: enzyme
EC: 3.1.3.48
Location: Cytoplasmic
General function: Involved in phosphatase activity
Specific function: Protein tyrosine phosphate + H(2)O = protein tyrosine + phosphate
Domains: fn3 (PF00041), ig (PF00047), MAM (PF00629), Y_phosphatase (PF00102)

Associated metabolites
Phosphate; Water

Gene Ontology
Component: cell part; membrane
Function: catalytic activity; hydrolase activity; hydrolase activity, acting on ester bonds; phosphoric ester hydrolase activity; phosphatase activity; phosphoprotein phosphatase activity; protein tyrosine phosphatase activity
Process: protein amino acid dephosphorylation; dephosphorylation; phosphate metabolic process; phosphorus metabolic process; cellular metabolic process; metabolic process

References
PMID 15489334